LPS lipid A biosynthesis in Escherichia fergusonii (strain ATCC 35469 / DSM 13698 / CCUG 18766 / IAM 14443 / JCM 21226 / LMG 7866 / NBRC 102419 / NCTC 12128 / CDC 0568-73)

Class: Bacterial outer membrane biogenesis

Member: Bifunctional protein GlmU, gene glmU (EFER_4028), UniProt B7LK74, EC 2.7.7.23, 2.3.1.157
  alpha-D-glucosamine 1-phosphate + acetyl-CoA = N-acetyl-alpha-D-glucosamine 1-phosphate + CoA + H(+) [RHEA:13725]
  N-acetyl-alpha-D-glucosamine 1-phosphate + UTP + H(+) = UDP-N-acetyl-alpha-D-glucosamine + diphosphate [RHEA:13509]
  Cofactors: Mg(2+)
  Location: Cytoplasm
  Function: Catalyzes the last two sequential reactions in the de novo biosynthetic pathway for UDP-N-acetylglucosamine (UDP-GlcNAc). The C-terminal domain catalyzes the transfer of acetyl group from acetyl coenzyme A to glucosamine-1-phosphate (GlcN-1-P) to produce N-acetylglucosamine-1-phosphate (GlcNAc-1-P), which is converted into UDP-GlcNAc by the transfer of uridine 5-monophosphate (from uridine 5-triphosphate), a reaction catalyzed by the N-terminal domain.
  Evidence for the pathway: by sequence model
